MNXR195111: reaction in the MetaNetX namespace

Reaction: SepCysS + a tRNACys = Enzyme-ligand complex
Not balanced or not checked.
Compounds:
- SepCysS (MNXM1137437; sabiorkM:32078)
- a tRNACys (MNXM162355; metacycM:CYS-tRNAs), C28H34N11O21P3*, charge -3, SMILES [*]OP(=O)([O-])OC[C@H]1O[C@@H](N2C=CC(N)=NC2=O)[C@H](O)[C@@H]1OP(=O)([O-])OC[C@H]1O[C@@H](N2C=CC(N)=NC2=O)[C@H](O)[C@@H]1OP(=O)([O-])OC[C@H]1O[C@@H](N2C=NC3=C(N)N=CN=C32)[C@H](O)[C@@H]1O
- Enzyme-ligand complex (MNXM162296; sabiorkM:29030)

The same reaction in each source database:
- SABIO-RK 15722: tRNA(Cys) + SepCysS = Enzyme-ligand complex
